Organisms with evidence: Arabidopsis thaliana, Brassica napus
Source: PlantCyc 17.0

Steps:
1. an acetoacetyl-[acp] + NADPH + H+ => a (3R)-3-hydroxybutanoyl-[acp] + NADP+ (EC 1.1.1.100)
   enzyme: acetoacetyl-[acyl-carrier-protein]:NADPH+ oxidoreductase [Arabidopsis thaliana], encoded by AT1G24360; evidence: PMID 1575676. Note: cDNA clones encoding the fatty-acid- biosynthetic enzyme 3-oxoacyl-[acyl-carrier-protein] reductase, chloroplastic were isolated from an Arabidopsis thaliana leaf library. The N-terminal end of the coding region shows features typical of a stromal-targeting plastid-transit peptide. The deduced amino acid sequences have 41% and 55% identity respectively with the nodG-gene product of Rhizobium meliloti, one of the host-specific genes that restrict infectivity of this bacterium to a small range of host plants.
2. a (3R)-3-hydroxybutanoyl-[acp] => H2O + a (2E)-but-2-enoyl-[acp] (EC 4.2.1.59)
   enzyme: 3-hydroxyacyl-[acyl-carrier-protein] dehydratase [Arabidopsis thaliana], encoded by AT2G22230
3. a (2E)-but-2-enoyl-[acp] + NADH + H+ => a butanoyl-[acp] + NAD+ (EC 1.3.1.9)
   enzyme: enoyl-[acp] reductase [Brassica napus], gene not recorded (protein enoyl-[acyl-carrier-protein] reductase [NADH], chloroplastic); evidence: PMID 7075600, 6756317, 1912503. Note: Enoyl-[acp] reductase enzymes catalyze the final step in the fatty acid elongation cycle. The enzymes from animals utilize NADPH exclusively, and are specific for the A-form (EC 1.3.1.39). The yeast enzyme is also specific for NADPH, but requires the B-form (EC 1.3.1.10). The enzyme from E. coli can utilize either the B-form of NADPH (EC 1.3.1.10) or NADH (EC 1.3.1.9). Plants appear to have multiple enzymes that can utilize either NADH or NADPH, but only the NADH-dependent enzymes have been characterized so far. Plant enoyl-ACP reductases have been purified from several plants, including avocado mesocarp, spinach leaves and Brassica napus (rape seed) seeds [PMID 3732599, 2194572]. Two forms of enoyl-ACP reductase have been described (type I and type II) which differ with respect to the preferred hydrogen donor (NADPH or NADH) and substrate specificity. The native Brassica napus NADH-specific enoyl-ACP reductase has been purified to near homogeneity and was shown to consist of four identical subunits with a molecular mass of 34 kDa. The enzyme was purified again in 1991, and this time the protein was sequenced, and the sequence was used to locate a gene. The gene was expressed in E. coli, and activity was verified. Southern hybridizations showed that Brassica napus contains two pairs of related enoyl-[acp] reductase genes derived from the two distinct genes found in both its ancestors, Brassica oleracea and B. campestris.
4. a butanoyl-[acp] + a malonyl-[acp] + H+ => a 3-oxohexanoyl-[acp] + CO2 + ACP (EC 2.3.1.179, 2.3.1.41)
   enzyme: butyryl-[acp]:malonyl-[acyl-carrier protein] C-acyltransferase (decarboxylating) [Arabidopsis thaliana], gene not recorded (protein 3-oxoacyl-[acyl-carrier-protein] synthase I, chloroplastic); located in mitochondrial lumen. Note: Plant chloroplasts have three isoforms of ketoacyl-[acp] synthase, encoded by KASI, KASII and KAS III. KAS III is important for the initial condensation, and accepts only uses (C2)-CoA compounds. KAS I is responsible for further chain elongation up to 14-carbon, and thus is responsible for the synthesis of a palmitoyl-[acp]. KAS II condenses a palmitoyl-[acp] with malonyl-ACP to form a stearoyl-[acp]. While KAS I and KAS II use beta-ketoacyl-[acp] as the priming unit, KAS III uses acetyl-CoA. A full length mRNA clone of the KASI gene was obtained, and found to share 89.9% identity to the mature castor bean KAS and 82.6 % amino acid identity to the mature barley KAS12. The transit peptide is 48 amino acid long, followed by a mature polypeptide of 425 amino acids. The gene was deposited at the Plant Gene Register as PGR95-027.
5. a 3-oxohexanoyl-[acp] + NADPH + H+ => a (3R)-3-hydroxyhexanoyl-[acp] + NADP+ (EC 1.1.1.100)
   enzyme: (R)-3-hydroxyhexanoyl-[acyl-carrier-protein]:NADP+ oxidoreductase [Arabidopsis thaliana], encoded by AT1G24360; evidence: PMID 1575676. Note: cDNA clones encoding the fatty-acid- biosynthetic enzyme 3-oxoacyl-[acyl-carrier-protein] reductase, chloroplastic were isolated from an Arabidopsis thaliana leaf library. The N-terminal end of the coding region shows features typical of a stromal-targeting plastid-transit peptide. The deduced amino acid sequences have 41% and 55% identity respectively with the nodG-gene product of Rhizobium meliloti, one of the host-specific genes that restrict infectivity of this bacterium to a small range of host plants.
6. a (3R)-3-hydroxyhexanoyl-[acp] => a (2E)-hex-2-enoyl-[acp] + H2O (EC 4.2.1.59)
   no enzyme is linked to this step in the database
7. a (2E)-hex-2-enoyl-[acp] + NADH + H+ => a hexanoyl-[acp] + NAD+ (EC 1.3.1.9)
   enzyme: enoyl-[acp] reductase [Brassica napus], gene not recorded (protein enoyl-[acyl-carrier-protein] reductase [NADH], chloroplastic); evidence: PMID 7075600, 6756317, 1912503. Note: Enoyl-[acp] reductase enzymes catalyze the final step in the fatty acid elongation cycle. The enzymes from animals utilize NADPH exclusively, and are specific for the A-form (EC 1.3.1.39). The yeast enzyme is also specific for NADPH, but requires the B-form (EC 1.3.1.10). The enzyme from E. coli can utilize either the B-form of NADPH (EC 1.3.1.10) or NADH (EC 1.3.1.9). Plants appear to have multiple enzymes that can utilize either NADH or NADPH, but only the NADH-dependent enzymes have been characterized so far. Plant enoyl-ACP reductases have been purified from several plants, including avocado mesocarp, spinach leaves and Brassica napus (rape seed) seeds [PMID 3732599, 2194572]. Two forms of enoyl-ACP reductase have been described (type I and type II) which differ with respect to the preferred hydrogen donor (NADPH or NADH) and substrate specificity. The native Brassica napus NADH-specific enoyl-ACP reductase has been purified to near homogeneity and was shown to consist of four identical subunits with a molecular mass of 34 kDa. The enzyme was purified again in 1991, and this time the protein was sequenced, and the sequence was used to locate a gene. The gene was expressed in E. coli, and activity was verified. Southern hybridizations showed that Brassica napus contains two pairs of related enoyl-[acp] reductase genes derived from the two distinct genes found in both its ancestors, Brassica oleracea and B. campestris.
8. a hexanoyl-[acp] + a malonyl-[acp] + H+ => a 3-oxooctanoyl-[acp] + CO2 + ACP (EC 2.3.1.179, 2.3.1.41)
   enzyme: hexanoyl-[acp]:malonyl-[acyl-carrier protein] C-acyltransferase (decarboxylating) [Arabidopsis thaliana], gene not recorded (protein 3-oxoacyl-[acyl-carrier-protein] synthase I, chloroplastic); located in mitochondrial lumen. Note: Plant chloroplasts have three isoforms of ketoacyl-[acp] synthase, encoded by KASI, KASII and KAS III. KAS III is important for the initial condensation, and accepts only uses (C2)-CoA compounds. KAS I is responsible for further chain elongation up to 14-carbon, and thus is responsible for the synthesis of a palmitoyl-[acp]. KAS II condenses a palmitoyl-[acp] with malonyl-ACP to form a stearoyl-[acp]. While KAS I and KAS II use beta-ketoacyl-[acp] as the priming unit, KAS III uses acetyl-CoA. A full length mRNA clone of the KASI gene was obtained, and found to share 89.9% identity to the mature castor bean KAS and 82.6 % amino acid identity to the mature barley KAS12. The transit peptide is 48 amino acid long, followed by a mature polypeptide of 425 amino acids. The gene was deposited at the Plant Gene Register as PGR95-027.
9. a 3-oxooctanoyl-[acp] + NADPH + H+ => a (3R)-3-hydroxyoctanoyl-[acp] + NADP+ (EC 1.1.1.100)
   enzyme: (R)-3-hydroxyoctanoyl-[acyl-carrier-protein]:NADP+ oxidoreductase [Arabidopsis thaliana], encoded by AT1G24360; evidence: PMID 1575676. Note: cDNA clones encoding the fatty-acid- biosynthetic enzyme 3-oxoacyl-[acyl-carrier-protein] reductase, chloroplastic were isolated from an Arabidopsis thaliana leaf library. The N-terminal end of the coding region shows features typical of a stromal-targeting plastid-transit peptide. The deduced amino acid sequences have 41% and 55% identity respectively with the nodG-gene product of Rhizobium meliloti, one of the host-specific genes that restrict infectivity of this bacterium to a small range of host plants.
10. a (3R)-3-hydroxyoctanoyl-[acp] => a (2E)-oct-2-enoyl-[acp] + H2O (EC 4.2.1.59)
   no enzyme is linked to this step in the database
11. a (2E)-oct-2-enoyl-[acp] + NADH + H+ => an octanoyl-[acp] + NAD+ (EC 1.3.1.9)
   enzyme: enoyl-[acp] reductase [Brassica napus], gene not recorded (protein enoyl-[acyl-carrier-protein] reductase [NADH], chloroplastic); evidence: PMID 7075600, 6756317, 1912503. Note: Enoyl-[acp] reductase enzymes catalyze the final step in the fatty acid elongation cycle. The enzymes from animals utilize NADPH exclusively, and are specific for the A-form (EC 1.3.1.39). The yeast enzyme is also specific for NADPH, but requires the B-form (EC 1.3.1.10). The enzyme from E. coli can utilize either the B-form of NADPH (EC 1.3.1.10) or NADH (EC 1.3.1.9). Plants appear to have multiple enzymes that can utilize either NADH or NADPH, but only the NADH-dependent enzymes have been characterized so far. Plant enoyl-ACP reductases have been purified from several plants, including avocado mesocarp, spinach leaves and Brassica napus (rape seed) seeds [PMID 3732599, 2194572]. Two forms of enoyl-ACP reductase have been described (type I and type II) which differ with respect to the preferred hydrogen donor (NADPH or NADH) and substrate specificity. The native Brassica napus NADH-specific enoyl-ACP reductase has been purified to near homogeneity and was shown to consist of four identical subunits with a molecular mass of 34 kDa. The enzyme was purified again in 1991, and this time the protein was sequenced, and the sequence was used to locate a gene. The gene was expressed in E. coli, and activity was verified. Southern hybridizations showed that Brassica napus contains two pairs of related enoyl-[acp] reductase genes derived from the two distinct genes found in both its ancestors, Brassica oleracea and B. campestris.
12. an octanoyl-[acp] + a malonyl-[acp] + H+ => a 3-oxodecanoyl-[acp] + CO2 + ACP (EC 2.3.1.179, 2.3.1.41)
   enzyme: octanoyl-[acp]:malonyl-[acyl-carrier protein] C-acyltransferase (decarboxylating) [Arabidopsis thaliana], gene not recorded (protein 3-oxoacyl-[acyl-carrier-protein] synthase I, chloroplastic); located in mitochondrial lumen. Note: Plant chloroplasts have three isoforms of ketoacyl-[acp] synthase, encoded by KASI, KASII and KAS III. KAS III is important for the initial condensation, and accepts only uses (C2)-CoA compounds. KAS I is responsible for further chain elongation up to 14-carbon, and thus is responsible for the synthesis of a palmitoyl-[acp]. KAS II condenses a palmitoyl-[acp] with malonyl-ACP to form a stearoyl-[acp]. While KAS I and KAS II use beta-ketoacyl-[acp] as the priming unit, KAS III uses acetyl-CoA. A full length mRNA clone of the KASI gene was obtained, and found to share 89.9% identity to the mature castor bean KAS and 82.6 % amino acid identity to the mature barley KAS12. The transit peptide is 48 amino acid long, followed by a mature polypeptide of 425 amino acids. The gene was deposited at the Plant Gene Register as PGR95-027.
13. a 3-oxodecanoyl-[acp] + NADPH + H+ => a (3R)-3-hydroxydecanoyl-[acp] + NADP+ (EC 1.1.1.100)
   enzyme: (R)-3-hydroxydecanoyl-[acyl-carrier-protein]:NADP+ oxidoreductase [Arabidopsis thaliana], encoded by AT1G24360; evidence: PMID 1575676. Note: cDNA clones encoding the fatty-acid- biosynthetic enzyme 3-oxoacyl-[acyl-carrier-protein] reductase, chloroplastic were isolated from an Arabidopsis thaliana leaf library. The N-terminal end of the coding region shows features typical of a stromal-targeting plastid-transit peptide. The deduced amino acid sequences have 41% and 55% identity respectively with the nodG-gene product of Rhizobium meliloti, one of the host-specific genes that restrict infectivity of this bacterium to a small range of host plants.
14. a (3R)-3-hydroxydecanoyl-[acp] => a (2E)-dec-2-enoyl-[acp] + H2O (EC 4.2.1.59)
   no enzyme is linked to this step in the database
15. a (2E)-dec-2-enoyl-[acp] + NADH + H+ => a decanoyl-[acp] + NAD+ (EC 1.3.1.9)
   enzyme: enoyl-[acp] reductase [Brassica napus], gene not recorded (protein enoyl-[acyl-carrier-protein] reductase [NADH], chloroplastic); evidence: PMID 7075600, 6756317, 1912503. Note: Enoyl-[acp] reductase enzymes catalyze the final step in the fatty acid elongation cycle. The enzymes from animals utilize NADPH exclusively, and are specific for the A-form (EC 1.3.1.39). The yeast enzyme is also specific for NADPH, but requires the B-form (EC 1.3.1.10). The enzyme from E. coli can utilize either the B-form of NADPH (EC 1.3.1.10) or NADH (EC 1.3.1.9). Plants appear to have multiple enzymes that can utilize either NADH or NADPH, but only the NADH-dependent enzymes have been characterized so far. Plant enoyl-ACP reductases have been purified from several plants, including avocado mesocarp, spinach leaves and Brassica napus (rape seed) seeds [PMID 3732599, 2194572]. Two forms of enoyl-ACP reductase have been described (type I and type II) which differ with respect to the preferred hydrogen donor (NADPH or NADH) and substrate specificity. The native Brassica napus NADH-specific enoyl-ACP reductase has been purified to near homogeneity and was shown to consist of four identical subunits with a molecular mass of 34 kDa. The enzyme was purified again in 1991, and this time the protein was sequenced, and the sequence was used to locate a gene. The gene was expressed in E. coli, and activity was verified. Southern hybridizations showed that Brassica napus contains two pairs of related enoyl-[acp] reductase genes derived from the two distinct genes found in both its ancestors, Brassica oleracea and B. campestris.
16. a decanoyl-[acp] + a malonyl-[acp] + H+ => a 3-oxododecanoyl-[acp] + CO2 + ACP (EC 2.3.1.179, 2.3.1.41)
   enzyme: decanoyl-[acp]:malonyl-[acyl-carrier protein] C-acyltransferase (decarboxylating) [Arabidopsis thaliana], gene not recorded (protein 3-oxoacyl-[acyl-carrier-protein] synthase I, chloroplastic); located in mitochondrial lumen. Note: Plant chloroplasts have three isoforms of ketoacyl-[acp] synthase, encoded by KASI, KASII and KAS III. KAS III is important for the initial condensation, and accepts only uses (C2)-CoA compounds. KAS I is responsible for further chain elongation up to 14-carbon, and thus is responsible for the synthesis of a palmitoyl-[acp]. KAS II condenses a palmitoyl-[acp] with malonyl-ACP to form a stearoyl-[acp]. While KAS I and KAS II use beta-ketoacyl-[acp] as the priming unit, KAS III uses acetyl-CoA. A full length mRNA clone of the KASI gene was obtained, and found to share 89.9% identity to the mature castor bean KAS and 82.6 % amino acid identity to the mature barley KAS12. The transit peptide is 48 amino acid long, followed by a mature polypeptide of 425 amino acids. The gene was deposited at the Plant Gene Register as PGR95-027.
17. a 3-oxododecanoyl-[acp] + NADPH + H+ => a (3R)-3-hydroxydodecanoyl-[acp] + NADP+ (EC 1.1.1.100)
   enzyme: (R)-3-hydroxydodecanoyl-[acyl-carrier-protein]:NADP+ oxidoreductase [Arabidopsis thaliana], encoded by AT1G24360; evidence: PMID 1575676. Note: cDNA clones encoding the fatty-acid- biosynthetic enzyme 3-oxoacyl-[acyl-carrier-protein] reductase, chloroplastic were isolated from an Arabidopsis thaliana leaf library. The N-terminal end of the coding region shows features typical of a stromal-targeting plastid-transit peptide. The deduced amino acid sequences have 41% and 55% identity respectively with the nodG-gene product of Rhizobium meliloti, one of the host-specific genes that restrict infectivity of this bacterium to a small range of host plants.
18. a (3R)-3-hydroxydodecanoyl-[acp] => a (2E)-dodec-2-enoyl-[acp] + H2O (EC 4.2.1.59)
   no enzyme is linked to this step in the database
19. a (2E)-dodec-2-enoyl-[acp] + NADH + H+ => a dodecanoyl-[acp] + NAD+ (EC 1.3.1.9)
   enzyme: enoyl-[acp] reductase [Brassica napus], gene not recorded (protein enoyl-[acyl-carrier-protein] reductase [NADH], chloroplastic); evidence: PMID 7075600, 6756317, 1912503. Note: Enoyl-[acp] reductase enzymes catalyze the final step in the fatty acid elongation cycle. The enzymes from animals utilize NADPH exclusively, and are specific for the A-form (EC 1.3.1.39). The yeast enzyme is also specific for NADPH, but requires the B-form (EC 1.3.1.10). The enzyme from E. coli can utilize either the B-form of NADPH (EC 1.3.1.10) or NADH (EC 1.3.1.9). Plants appear to have multiple enzymes that can utilize either NADH or NADPH, but only the NADH-dependent enzymes have been characterized so far. Plant enoyl-ACP reductases have been purified from several plants, including avocado mesocarp, spinach leaves and Brassica napus (rape seed) seeds [PMID 3732599, 2194572]. Two forms of enoyl-ACP reductase have been described (type I and type II) which differ with respect to the preferred hydrogen donor (NADPH or NADH) and substrate specificity. The native Brassica napus NADH-specific enoyl-ACP reductase has been purified to near homogeneity and was shown to consist of four identical subunits with a molecular mass of 34 kDa. The enzyme was purified again in 1991, and this time the protein was sequenced, and the sequence was used to locate a gene. The gene was expressed in E. coli, and activity was verified. Southern hybridizations showed that Brassica napus contains two pairs of related enoyl-[acp] reductase genes derived from the two distinct genes found in both its ancestors, Brassica oleracea and B. campestris.
20. a dodecanoyl-[acp] + a malonyl-[acp] + H+ => a 3-oxotetradecanoyl-[acp] + CO2 + ACP (EC 2.3.1.41, 2.3.1.179)
   enzyme: a dodecanoyl-[acp]:malonyl-[acyl-carrier protein] C-acyltransferase (decarboxylating) [Arabidopsis thaliana], gene not recorded (protein 3-oxoacyl-[acyl-carrier-protein] synthase I, chloroplastic); located in mitochondrial lumen. Note: Plant chloroplasts have three isoforms of ketoacyl-[acp] synthase, encoded by KASI, KASII and KAS III. KAS III is important for the initial condensation, and accepts only uses (C2)-CoA compounds. KAS I is responsible for further chain elongation up to 14-carbon, and thus is responsible for the synthesis of a palmitoyl-[acp]. KAS II condenses a palmitoyl-[acp] with malonyl-ACP to form a stearoyl-[acp]. While KAS I and KAS II use beta-ketoacyl-[acp] as the priming unit, KAS III uses acetyl-CoA. A full length mRNA clone of the KASI gene was obtained, and found to share 89.9% identity to the mature castor bean KAS and 82.6 % amino acid identity to the mature barley KAS12. The transit peptide is 48 amino acid long, followed by a mature polypeptide of 425 amino acids. The gene was deposited at the Plant Gene Register as PGR95-027.
21. a 3-oxotetradecanoyl-[acp] + NADPH + H+ => a (3R)-3-hydroxytetradecanoyl-[acp] + NADP+ (EC 1.1.1.100)
   enzyme: (R)-3-hydroxymyristoyl-[acyl-carrier-protein]:NADP+ oxidoreductase [Arabidopsis thaliana], encoded by AT1G24360; evidence: PMID 1575676. Note: cDNA clones encoding the fatty-acid- biosynthetic enzyme 3-oxoacyl-[acyl-carrier-protein] reductase, chloroplastic were isolated from an Arabidopsis thaliana leaf library. The N-terminal end of the coding region shows features typical of a stromal-targeting plastid-transit peptide. The deduced amino acid sequences have 41% and 55% identity respectively with the nodG-gene product of Rhizobium meliloti, one of the host-specific genes that restrict infectivity of this bacterium to a small range of host plants.
22. a (3R)-3-hydroxytetradecanoyl-[acp] => a (2E)-tetradec-2-enoyl-[acp] + H2O (EC 4.2.1.59)
   no enzyme is linked to this step in the database
23. a (2E)-tetradec-2-enoyl-[acp] + NADH + H+ => a myristoyl-[acp] + NAD+ (EC 1.3.1.9)
   enzyme: enoyl-[acp] reductase [Brassica napus], gene not recorded (protein enoyl-[acyl-carrier-protein] reductase [NADH], chloroplastic); evidence: PMID 7075600, 6756317, 1912503. Note: Enoyl-[acp] reductase enzymes catalyze the final step in the fatty acid elongation cycle. The enzymes from animals utilize NADPH exclusively, and are specific for the A-form (EC 1.3.1.39). The yeast enzyme is also specific for NADPH, but requires the B-form (EC 1.3.1.10). The enzyme from E. coli can utilize either the B-form of NADPH (EC 1.3.1.10) or NADH (EC 1.3.1.9). Plants appear to have multiple enzymes that can utilize either NADH or NADPH, but only the NADH-dependent enzymes have been characterized so far. Plant enoyl-ACP reductases have been purified from several plants, including avocado mesocarp, spinach leaves and Brassica napus (rape seed) seeds [PMID 3732599, 2194572]. Two forms of enoyl-ACP reductase have been described (type I and type II) which differ with respect to the preferred hydrogen donor (NADPH or NADH) and substrate specificity. The native Brassica napus NADH-specific enoyl-ACP reductase has been purified to near homogeneity and was shown to consist of four identical subunits with a molecular mass of 34 kDa. The enzyme was purified again in 1991, and this time the protein was sequenced, and the sequence was used to locate a gene. The gene was expressed in E. coli, and activity was verified. Southern hybridizations showed that Brassica napus contains two pairs of related enoyl-[acp] reductase genes derived from the two distinct genes found in both its ancestors, Brassica oleracea and B. campestris.
24. a myristoyl-[acp] + a malonyl-[acp] + H+ => a 3-oxohexadecanoyl-[acp] + CO2 + ACP (EC 2.3.1.179, 2.3.1.41)
   enzyme: myristoyl-[acyl-carrier protein]:malonyl-[acyl-carrier protein] C-acyltransferase (decarboxylating) [Arabidopsis thaliana], gene not recorded (protein 3-oxoacyl-[acyl-carrier-protein] synthase I, chloroplastic); located in mitochondrial lumen. Note: Plant chloroplasts have three isoforms of ketoacyl-[acp] synthase, encoded by KASI, KASII and KAS III. KAS III is important for the initial condensation, and accepts only uses (C2)-CoA compounds. KAS I is responsible for further chain elongation up to 14-carbon, and thus is responsible for the synthesis of a palmitoyl-[acp]. KAS II condenses a palmitoyl-[acp] with malonyl-ACP to form a stearoyl-[acp]. While KAS I and KAS II use beta-ketoacyl-[acp] as the priming unit, KAS III uses acetyl-CoA. A full length mRNA clone of the KASI gene was obtained, and found to share 89.9% identity to the mature castor bean KAS and 82.6 % amino acid identity to the mature barley KAS12. The transit peptide is 48 amino acid long, followed by a mature polypeptide of 425 amino acids. The gene was deposited at the Plant Gene Register as PGR95-027.
25. a 3-oxohexadecanoyl-[acp] + NADPH + H+ => a (3R)-3-hydroxyhexadecanoyl-[acp] + NADP+ (EC 1.1.1.100)
   enzyme: (R)-3-hydroxypalmitoyl-[acyl-carrier-protein]:NADP+ oxidoreductase [Arabidopsis thaliana], encoded by AT1G24360; evidence: PMID 1575676. Note: cDNA clones encoding the fatty-acid- biosynthetic enzyme 3-oxoacyl-[acyl-carrier-protein] reductase, chloroplastic were isolated from an Arabidopsis thaliana leaf library. The N-terminal end of the coding region shows features typical of a stromal-targeting plastid-transit peptide. The deduced amino acid sequences have 41% and 55% identity respectively with the nodG-gene product of Rhizobium meliloti, one of the host-specific genes that restrict infectivity of this bacterium to a small range of host plants.
26. a (3R)-3-hydroxyhexadecanoyl-[acp] => H2O + a (2E)-hexadec-2-enoyl-[acp] (EC 4.2.1.59)
   no enzyme is linked to this step in the database
27. a (2E)-hexadec-2-enoyl-[acp] + NADH + H+ => a palmitoyl-[acp] + NAD+ (EC 1.3.1.9)
   enzyme: enoyl-[acp] reductase [Brassica napus], gene not recorded (protein enoyl-[acyl-carrier-protein] reductase [NADH], chloroplastic); evidence: PMID 7075600, 6756317, 1912503. Note: Enoyl-[acp] reductase enzymes catalyze the final step in the fatty acid elongation cycle. The enzymes from animals utilize NADPH exclusively, and are specific for the A-form (EC 1.3.1.39). The yeast enzyme is also specific for NADPH, but requires the B-form (EC 1.3.1.10). The enzyme from E. coli can utilize either the B-form of NADPH (EC 1.3.1.10) or NADH (EC 1.3.1.9). Plants appear to have multiple enzymes that can utilize either NADH or NADPH, but only the NADH-dependent enzymes have been characterized so far. Plant enoyl-ACP reductases have been purified from several plants, including avocado mesocarp, spinach leaves and Brassica napus (rape seed) seeds [PMID 3732599, 2194572]. Two forms of enoyl-ACP reductase have been described (type I and type II) which differ with respect to the preferred hydrogen donor (NADPH or NADH) and substrate specificity. The native Brassica napus NADH-specific enoyl-ACP reductase has been purified to near homogeneity and was shown to consist of four identical subunits with a molecular mass of 34 kDa. The enzyme was purified again in 1991, and this time the protein was sequenced, and the sequence was used to locate a gene. The gene was expressed in E. coli, and activity was verified. Southern hybridizations showed that Brassica napus contains two pairs of related enoyl-[acp] reductase genes derived from the two distinct genes found in both its ancestors, Brassica oleracea and B. campestris.
28. a palmitoyl-[acp] + H2O => palmitate + ACP + H+ (EC 3.1.2.14)
   enzyme: acyl-lipid thioesterase [Arabidopsis thaliana], encoded by AT1G35290
29. palmitate + coenzyme A + ATP => palmitoyl-CoA + pyrophosphate + AMP (EC 6.2.1.3)
   enzyme: long-chain-fatty-acid-CoA ligase [Arabidopsis thaliana], encoded by AT3G05970, AT4G11030, AT5G27600, AT1G77590, AT2G04350, AT2G47240, AT1G64400, AT4G23850
   enzyme: long-chain-fatty-acid-CoA ligase [Arabidopsis thaliana], encoded by AT1G49430; evidence: PMID 12177484, 14973169. Note: The Arabidopsis genome contains nine functional genes encoding long-chain acyl-CoA synthetase - LACS1, LACS2, LACS3, LACS4, LACS5, LACS6, LACS7, LACS8 and LACS9. Genetic and biochemical evidence have sorted the physiological roles of some of them. LACS2 is required for cutin biosynthesis. LACS2 was shown to activate the cutin monomer 16-hydroxypalmitate. The resulted 16-hydroxypalmitoyl-CoA is a substrate for the second hydroxylation to yield another cutin monomer, 10,16-dihydroxypalmitate. The LACS2 mutant shows defects in the cutin layer. Mutant plants have reduced leaf size, reduced seed production, and lower rates of seed germination and seedling growth.
30. a dodecanoyl-[acp] + H2O => ACP + laurate + H+ (EC 3.1.2.21)
   no enzyme is linked to this step in the database
   follows step 19
31. laurate + coenzyme A + ATP => lauroyl-CoA + pyrophosphate + AMP (EC 6.2.1.2, 6.2.1.3)
   no enzyme is linked to this step in the database

Genes (12): AT1G24360, AT2G22230, AT1G35290, AT3G05970, AT4G11030, AT1G49430, AT5G27600, AT1G77590, AT2G04350, AT2G47240, AT1G64400, AT4G23850

Pathway name: palmitate biosynthesis II (type II fatty acid synthase)

Identifier: PWY-5971
Pathway class: Palmitate Biosynthesis
Part of: superpathway of fatty acid biosynthesis II (plant)
Linked pathways: an acetoacetyl-[acp] -> fatty acid biosynthesis initiation (type II)
References: PMID 6830245

Summary:
Palmitate is one of the most common saturated fatty acids found in animals and plants. It was discovered by Edmond Frémy in 1840 in saponified palm oil, of which it is a major component, and was named "palmitique". Palmitate is synthesized by stepwise condensation of C2 units to a growing acyl chain. Each elongation cycle results in the addition of two carbons to the acyl chain, and consists of four separate reactions. The first step is the condensation of a C2 unit with the nascent [acp]-bound acyl, forming a beta-ketoacyl-[acp] and CO2. This step is followed by reduction to a (3R)-3-hydroxyacyl-[acp], dehydration to a trans-delta2-enoyl-acyl-[acp], and a final reduction to form the elongated fatty acid-[acp]. This chain of event repeats itself several times, until the final product, palmitoyl-[acp], is formed. In plants, condensing enzyme KASI catalyzes the elongation cycle from C4 to C16 carbon length, and uses malonyl-ACP as the donor of C2 units. On the other hand, animals and lower eukaryotes such as yeast use malonyl-CoA as the C2 donor. Palmitoyl-[acp] is further extended to stearoyl-[acp] (see stearate biosynthesis II (bacteria and plants)) by condensing enzyme KASII. Additional specific condensing enzymes are required for further chain elongation to synthesize very long chain fatty acids (see very long chain fatty acid biosynthesis I).
